Role of SR-BI in HDL metabolism in vivo
Scavenger receptor class B type I is a multiligand HDL receptor that influences diverse physiologic systems. Monty Krieger. J Clin Invest. 2001 Sep 15;108(6):793-797. PMC200944, F2

Role of SR-BI in HDL metabolism in vivo. HDL is thought to extract cellular cholesterol from peripheral tissues by a mechanism involving the product of the ABCA1 (Tangier disease) gene. After the plasma HDL-cholesterol (HDL-C) is esterified to cholesteryl ester (CE) by the enzyme lipoprotein lipase (not shown), it can be transported to the liver by either an indirect pathway (transfer to other lipoproteins followed by hepatic receptor-mediated endocytosis, not shown) or a direct pathway via SR-BI and selective cholesterol uptake. The HDL-C in the liver can be secreted into the bile, either as cholesterol or as bile acids. The delivery of cholesterol from peripheral tissues via plasma HDL to the liver for biliary excretion as cholesterol or bile acids is called “reverse cholesterol transport.” SR-BI also can mediate HDL-C uptake by steroidogenic tissues for steroid hormone synthesis or cholesterol storage. Redrawn from refs. , .

Possible Homo sapiens genes, matched automatically to the figure's text: APOE, SCARB1, CLU, APOA1, APOA2, ALB
